Reaction: Nitroaromatic-Ox-Compounds + NADPH = a hydroxylamino group-containing compound + NADP(+)
Not balanced or not checked.
Compounds:
- Nitroaromatic-Ox-Compounds (MNXM19907; seedM:cpd27672)
- NADPH (MNXM738702; chebi:57783), C21H26N7O17P3, charge -4, SMILES NC(=O)C1=CN([C@@H]2O[C@H](COP(=O)([O-])OP(=O)([O-])OC[C@H]3O[C@@H](N4C=NC5=C4N=CN=C5N)[C@H](OP(=O)([O-])[O-])[C@@H]3O)[C@@H](O)[C@H]2O)C=CC1
- a hydroxylamino group-containing compound (MNXM19908; metacycM:Nitroaromatic-Red-Compounds), CH4NO*, charge 0, SMILES [*]CNO
- NADP(+) (MNXM5; chebi:58349), C21H25N7O17P3, charge -3, SMILES NC(=O)C1=CC=C[N+]([C@@H]2O[C@H](COP(=O)([O-])OP(=O)([O-])OC[C@H]3O[C@@H](N4C=NC5=C4N=CN=C5N)[C@H](OP(=O)([O-])[O-])[C@@H]3O)[C@@H](O)[C@H]2O)=C1

The same reaction in each source database:
- ModelSEED: NADPH + Nitroaromatic-Ox-Compounds = NADP + Nitroaromatic-Red-Compounds

Names: R303-RXN.c
EC numbers: 1.-.-.-
Source identifiers: ModelSEED rxn20704
MetaNetX MNXR191440
